3,3-bis(trifluoromethyl)bicyclo(2.2.1)heptane-2,2-dicarbonitrile
Homo sapiens, Comparative Toxicogenomics Database, MeSH C098123

3,3-bis(trifluoromethyl)bicyclo(2.2.1)heptane-2,2-dicarbonitrile binds to protein:
- GABRB3 (PMID 16537435)
